Cebpd (MGI:MGI:103573)
Organism: Mus musculus
Type: Gene Ontology causal activity model

Annotated activities:
- Cebpd has DNA binding [PMID 12821655]
- Cebpd has identical protein binding; input Cebpd [PMID 12821655]
- Cebpd acts causally upstream of or within hematopoietic progenitor cell differentiation [PMID 24029230]
- Cebpd acts causally upstream of or within positive regulation of transcription by RNA polymerase II [PMID 18632661]
- Cebpd acts causally upstream of or within fat cell differentiation (results in acquisition of features of adipocyte) [PMID 17888405]
- Cebpd acts causally upstream of or within negative regulation of DNA-templated transcription [PMID 15175325]
- Cebpd acts causally upstream of or within positive regulation of osteoblast differentiation [PMID 15175325]
- Cebpd acts causally upstream of or within regulation of transcription by RNA polymerase II [PMID 18632661]
- Cebpd acts causally upstream of or within inner ear development [PMID 21795542]
- Cebpd has protein binding; input Cebpb [PMID 12177065]
- Cebpd has protein binding; input Nkx2-1 [PMID 18632661]
- Cebpd has transcription cis-regulatory region binding [PMID 18632661]
Other statements:
- Cebpd (located in nucleus) [PMID 11940593]